Organism: Shewanella baltica (strain OS185)

Sub-pathway: 2-hydroxy-3-oxobutyl phosphate from D-ribulose 5-phosphate
Step 1 of 1: 3,4-dihydroxy-2-butanone 4-phosphate synthase, gene ribB (Shew185_0134), UniProt A6WHL6, EC 4.1.99.12
  D-ribulose 5-phosphate = (2S)-2-hydroxy-3-oxobutyl phosphate + formate + H(+) [RHEA:18457]
  Cofactors: Mg(2+), Mn(2+)
  Function: Catalyzes the conversion of D-ribulose 5-phosphate to formate and 3,4-dihydroxy-2-butanone 4-phosphate.
  Evidence for the pathway: by sequence model

Sub-pathway: 5-amino-6-(D-ribitylamino)uracil from GTP
Step 1 of 4: GTP cyclohydrolase-2, gene ribA (Shew185_1653), UniProt A6WLV9, EC 3.5.4.25
  GTP + 4 H2O = 2,5-diamino-6-hydroxy-4-(5-phosphoribosylamino)-pyrimidine + formate + 2 phosphate + 3 H(+) [RHEA:23704]
  Cofactors: Zn(2+)
  Function: Catalyzes the conversion of GTP to 2,5-diamino-6-ribosylamino-4(3H)-pyrimidinone 5'-phosphate (DARP), formate and pyrophosphate.
  Evidence for the pathway: by sequence model

Sub-pathway: riboflavin from 2-hydroxy-3-oxobutyl phosphate and 5-amino-6-(D-ribitylamino)uracil
Step 1 of 2: 6,7-dimethyl-8-ribityllumazine synthase, gene ribH (Shew185_3155), UniProt A6WR47, EC 2.5.1.78
  (2S)-2-hydroxy-3-oxobutyl phosphate + 5-amino-6-(D-ribitylamino)uracil = 6,7-dimethyl-8-(1-D-ribityl)lumazine + phosphate + 2 H2O + H(+) [RHEA:26152]
  Function: Catalyzes the formation of 6,7-dimethyl-8-ribityllumazine by condensation of 5-amino-6-(D-ribitylamino)uracil with 3,4-dihydroxy-2-butanone 4-phosphate. This is the penultimate step in the biosynthesis of riboflavin.
  Evidence for the pathway: by sequence model

Pathway: riboflavin biosynthesis (cofactor biosynthesis) in Shewanella baltica (strain OS185).
